Mycobacterium evades macrophage apoptosis by induction of anti-apoptotic cytokines and miRNAs expression
Intelligent Mechanisms of Macrophage Apoptosis Subversion by Mycobacterium. Abualgasim Elgaili Abdalla, et al. Pathogens. 2020 Mar;9(3):218. PMC7157668, Figure 1

Mycobacterium evades macrophage apoptosis by induction of anti-apoptotic cytokines and miRNAs expression. Three cytokines, namely, IL-10, IL-17A, and EBI3, were demonstrated to play an anti-apoptotic role during Mtb infection. IL-10 can mediate the expression of anti-apoptotic Bcl2 and Bcl3 protein and suppresses the production of pro-apoptotic factors, including TNF-α, nitric oxide (NO), and P53. IL-17A signaling leads to suppression of P53 mediated Bax mitochondrial translocation. EBI3 can directly inhibit caspase-8 and caspase-3 activation. Nine anti-apoptotic miRs were found selectively regulated by Mtb. Has-let-7b-5p can target Fas leading to inhibition of downstream activation of caspase-3. Let-7a and miR-29a are targeting caspase-3 and caspase-7, respectively. MiR-155 can abolish expression of SH2 domain-containing inositol 5-phosphatase 1(SHIP1), leading to activation of phosphatidylinositol 3-kinase (PI3K) signaling-mediated inhibition of pro-apoptotic factors including Bad, FOXO-1 and 3. In addition, miR-155 can directly targeting and suppressing the expression of FOXO-3. MiR-582-5p can target the mRNA of FOXO-1 and block its expression. MiR-20a-5p can abrogate the activation of pro-apoptotic factor Bim by targeting the JNK-2 signaling pathway. However, miR-20b-5p can enhance the expression of anti-apoptotic factor Mcl-1, which can mediate block Bax mitochondrial translocation. The role of miR-21 in regulating anti-apoptotic Bcl-2 remains controversial.

Candidate Homo sapiens genes, from OCR of the figure and alias matching: FAS, TYK2, FADD, TRAF4, BCL2, STAT3, BAD, BAX, EBI3, MIR21, NOP53
